RHEA:59028: (Z)-24-ethylidenelophenol + 6 Fe(II)-[cytochrome b5] + 3 O2 + 5 H(+) = 4alpha-carboxy-stigmasta-7,24(24(1))-dien-3beta-ol + 6 Fe(III)-[cytochrome b5] + 4 H2O

Left side:
- (Z)-24-ethylidenelophenol: CHEBI:33203; formula C30H50O, charge 0; SMILES C/C=C(/CC[C@@H](C)[C@H]1CC[C@H]2C3=CC[C@H]4[C@H](C)[C@@H](O)CC[C@]4(C)[C@H]3CC[C@]12C)C(C)C
- 6 x Fe(II)-[cytochrome b5]: GENERIC:10438; reactive part Fe(2+) (CHEBI:29033)
- 3 x O2 [dioxygen]: CHEBI:15379; formula O2, charge 0; SMILES O=O
- 5 x H(+) [hydron]: CHEBI:15378; formula H, charge 1; SMILES [H+]
Right side:
- 4alpha-carboxy-stigmasta-7,24(24(1))-dien-3beta-ol [4α-carboxy-stigmasta-7,24(241)-dien-3β-ol(1−)]: CHEBI:142919; formula C30H47O3, charge -1; SMILES C/C=C(/CC[C@@H](C)[C@H]1CC[C@H]2C3=CC[C@H]4[C@H](C(=O)[O-])[C@@H](O)CC[C@]4(C)[C@H]3CC[C@]12C)C(C)C
- 6 x Fe(III)-[cytochrome b5]: GENERIC:10439; reactive part Fe(3+) (CHEBI:29034)
- 4 x H2O [water]: CHEBI:15377; formula H2O, charge 0; SMILES O
Reaction SMILES (left to right): [H][C@@]12CC[C@]([H])([C@H](C)CC/C(=C/C)C(C)C)[C@@]1(C)CC[C@@]1([H])/C2=C\C[C@@]2([H])[C@H](C)[C@@H](O)CC[C@]12C.[Fe+2].[Fe+2].[Fe+2].[Fe+2].[Fe+2].[Fe+2].O=O.O=O.O=O.[H+].[H+].[H+].[H+].[H+]>>[H][C@@]12CC[C@]([H])([C@H](C)CC/C(=C/C)C(C)C)[C@@]1(C)CC[C@@]1([H])/C2=C\C[C@@]2([H])[C@H](C(=O)[O-])[C@@H](O)CC[C@]12C.[Fe+3].[Fe+3].[Fe+3].[Fe+3].[Fe+3].[Fe+3].[H]O[H].[H]O[H].[H]O[H].[H]O[H]
Status: approved, chemically balanced.
Cross-references: MetaCyc RXN-19723
Comment: Multi-step reaction: RHEA:59032 + RHEA:59036 + RHEA:59040

Literature: PMID:8505296, PMID:14653780, PMID:21147141
